Relations of Homo sapiens NOS2P3 in Comparative Toxicogenomics Database, through Pathway Commons

NOS2P3 is affected by aristolochic acid A [PMID 33212167].